Reaction: D-Lactate + Acceptor <-> Pyruvate + Reduced acceptor (SABIO-RK)

Lactobacillus brevis: Acting on the CH-OH group of donors (EC 1.1).
  D-Lactate + Acceptor => Pyruvate + Reduced acceptor; pH 5.2, 30 °C; Km(D-Lactate) 0.0312 M, specific enz. activity 0.007467 M s^-1
Lactobacillus plantarum: Acting on the CH-OH group of donors (EC 1.1).
  Acceptor + D-Lactate => Pyruvate + Reduced acceptor; pH 5.2, 30 °C; Km(D-Lactate) 0.006 M, specific enz. activity 0.0007883 M s^-1
  D-Lactate + Acceptor => Pyruvate + Reduced acceptor; pH 5.2, 30 °C; Km(D-Lactate) 0.0048 M, specific enz. activity 0.002667 M s^-1
Leuconostoc mesenteroides: Acting on the CH-OH group of donors (EC 1.1).
  D-Lactate + Acceptor => Reduced acceptor + Pyruvate; pH 5.2, 30 °C; Km(D-Lactate) 0.0181 M, specific enz. activity 0.005614 M s^-1